Pathway figure: Inactivating the mannose-ethanolamine phosphotransferase Gpi7 confers caspofungin resistance in the human fungal pathogen Candida albicans
Paper: Inactivating the mannose-ethanolamine phosphotransferase Gpi7 confers caspofungin resistance in the human fungal pathogen Candida albicans. Guisheng Zeng, et al. Cell Surf. 2021 Dec;7:100057. PMC8254124, F8

Caption: A model depicting the gpi7Δ/Δ-induced signaling pathway. Cell-wall damages caused by gpi7Δ/Δ are detected by a yet unidentified sensor other than Wsc1 and transmitted by an unknown upstream activator to the PKC-MAPK signaling pathway independently of Rho1. This leads to the activation of the transcriptional factor Rlm1, which up-regulates the expression of multiple chitin synthesis genes, eventually resulting in increased chitin content in the cell wall to compensate for the loss of glucan synthesis due to caspofungin inhibition.
